Reaction: Ceramide (homo sapiens) + phosphatidylcholine(1+) = Diacylglycerol (homo sapiens) + Sm (D18:1/22:0), Sphingomyelin
Not balanced or not checked.

The same reaction in each source database:
- BiGG: Diacylglycerol (homo sapiens) + Sm (D18:1/22:0), Sphingomyelin = Ceramide (homo sapiens) + Phosphatidylcholine (homo sapiens)

Names: Sphingomyelin Synthase, Formation of Sm (D18:1/22:0)

Source identifiers: BiGG SMS12
MetaNetX MNXR162693
